# Atropine oxide (INN)
KEGG drug D07477
Also called: Apitropin (TN)

[Properties]
- Formula: C17H23NO4
- Exact mass: 305.1627
- Mol weight: 305.37

[Efficacy]
- Antispasmodic, Muscarinic acetylcholine receptor antagonist

[Pathways of the targets]
- Calcium signaling pathway (hsa04020)
- Neuroactive ligand-receptor interaction (hsa04080)
- Cholinergic synapse (hsa04725)
- Salivary secretion (hsa04970)

[Classification]
- Target-based classification of drugs > G Protein-coupled receptors > Rhodopsin family > Acetylcholine (muscarinic) > CHRM

[Comment]
- Chemical structure group: DG01243

[Cross-references]
- CAS: 4438-22-6
- PubChem: 51091803
- LigandBox: D07477
- J-GLOBAL: J252.780D
